Organism: Rippkaea orientalis (strain PCC 8801 / RF-1) (Cyanothece sp. (strain PCC 8801))

Sub-pathway: 1,4-dihydroxy-2-naphthoate from chorismate
Step 2 of 7: 2-succinyl-5-enolpyruvyl-6-hydroxy-3-cyclohexene-1-carboxylate synthase, gene menD (PCC8801_1000), UniProt B7K0T5, EC 2.2.1.9
  isochorismate + 2-oxoglutarate + H(+) = 5-enolpyruvoyl-6-hydroxy-2-succinyl-cyclohex-3-ene-1-carboxylate + CO2 [RHEA:25593]
  Cofactors: Mg(2+), Mn(2+), thiamine diphosphate
  Function: Catalyzes the thiamine diphosphate-dependent decarboxylation of 2-oxoglutarate and the subsequent addition of the resulting succinic semialdehyde-thiamine pyrophosphate anion to isochorismate to yield 2-succinyl-5-enolpyruvyl-6-hydroxy-3-cyclohexene-1-carboxylate (SEPHCHC).
  Evidence for the pathway: by sequence model
Step 7 of 7: 1,4-dihydroxy-2-naphthoyl-CoA hydrolase, gene PCC8801_1849, UniProt B7JXS8, EC 3.1.2.28
  1,4-dihydroxy-2-naphthoyl-CoA + H2O = 1,4-dihydroxy-2-naphthoate + CoA + H(+) [RHEA:26309]
  Function: Catalyzes the hydrolysis of 1,4-dihydroxy-2-naphthoyl-CoA (DHNA-CoA) to 1,4-dihydroxy-2-naphthoate (DHNA), a reaction involved in phylloquinone (vitamin K1) biosynthesis.
  Evidence for the pathway: by sequence model

Pathway: 1,4-dihydroxy-2-naphthoate biosynthesis (quinol/quinone metabolism) in Rippkaea orientalis (strain PCC 8801 / RF-1) (Cyanothece sp. (strain PCC 8801)).
